EC 2.3.1.9: acetyl-CoA C-acetyltransferase (BRENDA) (part 1 of 4)
Reaction: 2 acetyl-CoA = CoA + acetoacetyl-CoA
Class: Transferases > Acyltransferases > Transferring groups other than aminoacyl groups
Synonyms: 2-methylacetoacetyl-CoA thiolase, 3-ketoacyl-CoA (T1)-like thiolase, 3-ketoacyl-CoA thiolase, 3-ketoacyl-coenzyme A thiolase, 3-oxothiolase, A1887, AACT, AACT1, AACT2, ACAT, ACAT1, ACAT2, ACCT, acetoacetyl CoA thiolase, acetoacetyl-CoA acetyltransferase, acetoacetyl-CoA C-acetyltransferase, acetoacetyl-CoA thiolase, acetoacetyl-CoA thiolase T2, acetyl coenzyme A thiolase, acetyl-CoA acetyltransferase, acetyl-CoA C-acetyltransferase, acetyl-CoA:N-acetyltransferase, acetyltransferase, acetyl coenzyme A, ACOAT, ACTRANS, beta-acetoacetyl coenzyme A thiolase, beta-ketothiolase, CT, cytosolic acetoacetyl-CoA thiolase, cytosolic acetoacetyl-CoA thiolase 1, cytosolic acetoacetyl-CoA thiolase 2, ERG10, HFX_1022, HFX_1023, HFX_6003, HFX_6004, KACT, MmgA, Msed_0656, MSM-13 thiolase, OsAT1, ReH16_B0759, thiolase II, ThL, Tneu_0249, type II thiolase
BRENDA pathways: CO2 fixation in Crenarchaeota; butanoate fermentation; mevalonate metabolism; tryptophan metabolism
KEGG pathways: Benzoate degradation; Biosynthesis of secondary metabolites; Biosynthesis of unsaturated fatty acids; Butanoate metabolism; Fatty acid degradation; Fatty acid elongation; Glyoxylate and dicarboxylate metabolism; Lysine degradation; Microbial metabolism in diverse environments; Pyruvate metabolism; Terpenoid backbone biosynthesis; Tryptophan metabolism; Valine, leucine and isoleucine degradation
MetaCyc pathways: (R)- and (S)-3-hydroxybutanoate biosynthesis (engineered); 2-deoxy-D-ribose degradation II; 2-methylpropene degradation; 3-hydroxypropanoate/4-hydroxybutanate cycle; 4-oxopentanoate degradation; L-glutamate degradation V (via hydroxyglutarate); L-isoleucine degradation I; L-lysine fermentation to acetate and butanoate; acetoacetate degradation (to acetyl CoA); acetyl-CoA fermentation to butanoate; crotonate fermentation (to acetate and cyclohexane carboxylate); cutin biosynthesis; ethylmalonyl-CoA pathway; glutaryl-CoA degradation; isoprene biosynthesis II (engineered); isopropanol biosynthesis (engineered); ketogenesis; ketolysis; methyl tert-butyl ether degradation; mevalonate pathway I (eukaryotes and bacteria); mevalonate pathway II (haloarchaea); mevalonate pathway III (Thermoplasma); mevalonate pathway IV (archaea); oleate beta-oxidation; oleate biosynthesis II (animals and fungi); polyhydroxybutanoate biosynthesis; propanoate fermentation to 2-methylbutanoate; pyruvate fermentation to acetone; pyruvate fermentation to butanoate; pyruvate fermentation to butanol I; pyruvate fermentation to butanol II (engineered); pyruvate fermentation to hexanol (engineered); sporopollenin precursors biosynthesis; suberin monomers biosynthesis; valproate beta-oxidation

Sliwkowski, M.X.; Hartmanis, M.G.N. Simultaneous single-step purification of thiolase and NADP-dependent 3-hydroxybutyryl-CoA dehydrogenase from Clostridium kluyveri (1984), Anal. Biochem., 141, 344-347.
Organisms: Clostridium kluyveri
Natural substrates and products: CoA + acetoacetyl-CoA -> acetyl-CoA + acetyl-CoA
Substrates and products: CoA + acetoacetyl-CoA <=> acetyl-CoA + acetyl-CoA
Specific activity: 115 µmol/min/mg
Subunits: tetramer (4 * 41000, SDS-PAGE)
Molecular weight: 41000 Da (4 * 41000, SDS-PAGE)
Temperature optimum: 25 °C (assay at)
Purification: CM-Sephadex; single-step purification

Kurihara, T.; Ueda, M.; Tanaka, A. Peroxisomal acetoacetyl-CoA thiolase and 3-ketoacyl-CoA thiolase from an n-alkane-utilizing yeast, Candida tropicalis: purification and characterization (1989), J. Biochem., 106, 474-478.
Organisms: Candida tropicalis
Natural substrates and products: CoA + acetoacetyl-CoA -> acetyl-CoA + acetyl-CoA
Substrates and products: CoA + acetoacetyl-CoA <=> acetyl-CoA + acetyl-CoA
KM: 0.025 mM for acetoacetyl-CoA
Specific activity: 29 µmol/min/mg
Localisation: peroxisome
Subunits: hexamer (6 * 41000, SDS-PAGE)
Molecular weight: 41000 Da (6 * 41000, SDS-PAGE)
Purification: DEAE-Sepharose, butyl-Toyopearl, Cellulofine

Olowe, Y.; Schulz, H. Regulation of thiolases from pig heart. Control of fatty acid oxidation in heart (1980), Eur. J. Biochem., 109, 425-429.
Organisms: Sus scrofa
Natural substrates and products: CoA + acetoacetyl-CoA -> acetyl-CoA + acetyl-CoA
Substrates and products: CoA + acetoacetyl-CoA <=> acetyl-CoA + acetyl-CoA
Inhibitors (-): 3-hydroxybutyryl-CoA; acetyl-CoA
Source tissue: heart

Feigenbaum, J.; Schulz, H. Thiolases of Escherichia coli: purification and chain length specificities (1975), J. Bacteriol., 122, 407-411.
Organisms: Escherichia coli
Protein: wild-type and constitutive mutant
Natural substrates and products: CoA + acetoacetyl-CoA -> acetyl-CoA + acetyl-CoA
Substrates and products: CoA + acetoacetyl-CoA <=> acetyl-CoA + acetyl-CoA (thiolase II from constitutive mutant is specific for acetoacetyl-CoA)
Specific activity: 506 µmol/min/mg (thiolase II)
Purification: ammonium sulfate, Sephadex G-150, DEAE-Sephadex, QAE-Sephadex; constitutive mutant, thiolase II, heat treatment, phosphocellulose

Oeljeklaus, S.; Fischer, K.; Gerhardt, B. Glyoxysomal acetoacetyl-CoA thiolase and 3-oxoacyl-CoA thiolase from sunflower cotyledons (2002), Planta, 214, 597-607.
Organisms: Helianthus annuus
Protein: sunflower
Natural substrates and products: CoA + acetoacetyl-CoA -> acetyl-CoA + acetyl-CoA
Substrates and products: CoA + acetoacetyl-CoA => acetyl-CoA + acetyl-CoA
KM: 0.011 mM for acetoacetyl-CoA; 0.014 mM for CoA
Specific activity: 33 µmol/min/mg
Localisation: glyoxysome
Source tissue: cotyledon
Subunits: x * 63000, SDS-PAGE
Molecular weight: 63000 Da (x * 63000, SDS-PAGE); 164000 Da (gel filtration)
pH optimum: 8.5 (505 of maximal activity at pH 7.5 and pH 9.5, no activity below pH 6.5)
Stability: labile enzyme, partially stabilized by 1-2 mM dithiothreitol and 20% ethylene glycol
Purification: hydroxyapatite, Superdex, Fractogel

Kanayama, N.; Ueda, M.; Atomi, H.; Tanaka, A. Genetic evaluation of physiological functions of thiolase isoenzymes in the n-alkane-assimilating yeast Candida tropicalis (1998), J. Bacteriol., 180, 690-698.
Organisms: Candida tropicalis
Protein: PACTA (Q12598)
Natural substrates and products: CoA + acetoacetyl-CoA -> acetyl-CoA + acetyl-CoA (cytosolic thiolase I is essential for the mevalonate pathway)
Substrates and products: CoA + acetoacetyl-CoA <=> acetyl-CoA + acetyl-CoA
Localisation: cytosol (N-terminal sequence targets thiolase I to the peroxisome)

Lobo, S.; Florova, G.; Reynolds, K.A. A Streptomyces collinus thiolase with novel acetyl-CoA:acyl carrier protein transacylase activity (2001), Biochemistry, 40, 11955-11964.
Organisms: Streptomyces collinus
Natural substrates and products: CoA + acetoacetyl-CoA -> acetyl-CoA + acetyl-CoA
Substrates and products: CoA + acetoacetyl-CoA <=> acetyl-CoA + acetyl-CoA (enzyme has both thiolase and acetyl-CoA:acyl carrier protein transacylase activity)
Inhibitors (-): thiolactomycin (0.36 mM, 50% inhibition)
KM: 0.0038 mM for acetoacetyl-CoA (native thiolase); 0.0062 mM for acetoacetyl-CoA (C92S mutant thiolase); 0.0098 mM for acetoacetyl-CoA (recombinant thiolase)
kcat: 0.0767 s-1 for acetoacetyl-CoA (C92S mutant thiolase); 36.2 s-1 for acetoacetyl-CoA (native thiolase); 40.1 s-1 for acetoacetyl-CoA (recombinant thiolase)
Specific activity: 36.6 µmol/min/mg
Variants: C92S (kcat decreases to 0.2% of that for the recombinant thiolase)
Subunits: tetramer (4 * 46000-48000, recombinant thiolase, SDS-PAGE); tetramer (4 * 45000-47000, native thiolase, SDS-PAGE)
Molecular weight: 185000 Da (native thiolase, gel filtration); 187000 Da (recombinant thiolase, gel filtration)
Thermal stability: 60 °C (15 min, loss of 47% activity)
Cloning: expression in Escherichia coli
Purification: Q-Sepharose, ammonium sulfate, Sephacryl S-200, Mono Q, FPLC S-300

Stern, J.R.; Drummond, G.I.; Coon, M.J.; Del Campillo, A. Enzymes of ketone body metabolism. I. Purification of an acetoacetate-synthesizing enzyme from ox liver (1960), J. Biol. Chem., 235, 313-317.
Organisms: Bos taurus
Natural substrates and products: CoA + acetoacetyl-CoA -> acetyl-CoA + acetyl-CoA
Substrates and products: CoA + acetoacetyl-CoA <=> acetyl-CoA + acetyl-CoA
Specific activity: 0.05 µmol/min/mg
Source tissue: liver
Purification: ammonium sulfate, calcium phosphate gel, ethanol, partial purification

Lynen, F.; Ochoa, S. Enzymes of fatty acid metabolism (1953), Biochim. Biophys. Acta, 12, 299-314.
Organisms: Clostridium kluyveri, Sus scrofa
Natural substrates and products: CoA + acetoacetyl-CoA -> acetyl-CoA + acetyl-CoA [Sus scrofa]; CoA + acetoacetyl-CoA -> acetyl-CoA + acetyl-CoA (enzyme of fatty acid oxidation cycle) [Clostridium kluyveri]
Substrates and products: CoA + acetoacetyl-CoA <=> acetyl-CoA + acetyl-CoA [Clostridium kluyveri]; CoA + acetoacetyl-CoA <=> acetyl-CoA + acetyl-CoA (thiolysis is preferred, highly specific for acetoacetyl-CoA) [Sus scrofa]
Source tissue: heart [Sus scrofa]
Names used: beta-ketothiolase [Sus scrofa]

Nishimura, T.; Saito, T.; Tomita, K. Purification and properties of beta-ketothiolase from Zoogloea ramigera (1978), Arch. Microbiol., 116, 21-27.
Organisms: Zoogloea ramigera
Reaction and mechanism: 2 acetyl-CoA = CoA + acetoacetyl-CoA (bi bi ping pong mechanism)
Natural substrates and products: CoA + acetoacetyl-CoA -> acetyl-CoA + acetyl-CoA
Substrates and products: CoA + acetoacetyl-CoA <=> acetyl-CoA + acetyl-CoA
Inhibitors (-): 5,5'-dithiobis(2-nitrobenzoate) (0.4 mM, 87% inhibition); iodoacetamide (0.4 mM, 36% inhibition); N-ethylmaleimide (0.4 mM, 53% inhibition); NADH (inhibition of thiolysis); NADPH; p-chloromercuribenzoate (0.4 mM, 95% inhibition)
KM: 0.0085 mM for CoA; 0.01 mM for acetoacetyl-CoA; 0.33 mM for acetyl-CoA
Specific activity: 91 µmol/min/mg
Subunits: tetramer (4 * 44000, SDS-PAGE)
Molecular weight: 44000 Da (4 * 44000, SDS-PAGE); 190000 Da (gel filtration)
pH optimum: 7.5 (condensation); 8.5 (thiolysis)
pH range: 6-9 (approx. 80% of maximal activity at pH 6.0, approx. 40% at pH 9.0); 6.5-9.2 (approx. 50% of maximal activity at pH 6.5 and pH 9.2, thiolysis)
Storage: -20°C, 50 mM Tris-HCl, pH 8.0, 0.5 mM dithiothreitol, glycerol
Purification: protamine sulfate, DEAE-cellulose, phosphocellulose, Sephadex G-200

Clinkenbeard, K.D.; Sugiyama, T.; Lane, M.D. Cytosolic acetoacetyl-CoA thiolase from chicken liver (1975), Methods Enzymol., 35 B, 167-173.
Organisms: Gallus gallus
Natural substrates and products: CoA + acetoacetyl-CoA -> acetyl-CoA + acetyl-CoA
Substrates and products: CoA + acetoacetyl-CoA <=> acetyl-CoA + acetyl-CoA
Inhibitors (-): CoA (higher than 0.03 mM, inhibition in cleavage direction)
KM: 0.0064 mM for CoA; 0.0385 mM for acetoacetyl-CoA; 0.27 mM for acetyl-CoA
kcat: 29.5 s-1 for CoA (presence of Mg2+); 900 s-1 for thiolytic cleavage
Specific activity: assay method; 203 µmol/min/mg
Localisation: cytosol
Source tissue: liver
Subunits: tetramer (4 * 41000, SDS-PAGE)
Molecular weight: 41000 Da (4 * 41000, SDS-PAGE); 169000 Da (sedimentation equilibrium); 188000 Da (gel filtration)
pH optimum: 8.4 (cleavage of acetoacetyl-CoA, 85% of maximal activity between pH 8.0 and pH 9.0)
Temperature optimum: 30 °C (assay at)
Storage: -90°C, 12 months
Purification: liver enzyme, ammonium sulfate, calcium phosphate gel, phosphocellulose column, DEAE-cellulose, hydroxylapatite, Sephadex G-200

Holland, P.C.; Clark, M.G.; Bloxham, D.P. Inactivation of pig heart thiolase by 3-butynoyl coenzyme A, 3-pentynoyl coenzyme A, and 4-bromocrotonyl coenzyme A (1973), Biochemistry, 12, 3309-3315.
Organisms: Sus scrofa
Natural substrates and products: CoA + acetoacetyl-CoA -> acetyl-CoA + acetyl-CoA
Substrates and products: CoA + acetoacetyl-CoA <=> acetyl-CoA + acetyl-CoA
Inhibitors (-): 2-butynoyl-CoA (0.1 mM, 74% inactivation after 10 min); 3-butynoyl-CoA (0.01 mM, 95% inactivation after 10 min, acetoacetyl-CoA or 0.8 mM CoA protect); 3-pentynoyl-CoA (0.1 mM, complete inactivation after 10 min, acetoacetyl-CoA or 0.8 mM CoA protect); 3-Pentynoylpantetheine (1 mM, complete inactivation after 10 min); 4-bromocrotonyl-CoA (0.1 mM, complete inactivation after 10 min, acetoacetyl-CoA protects); 4-bromocrotonylpantetheine (1 mM, complete inactivation after 10 min); Sodium borohydride (inactivation in the presence of either acetoacetyl-CoA or acetyl-CoA)
Ki: 0.013 mM for 4-bromocrotonyl-CoA; 0.025 mM for 3-pentynoyl-CoA
Source tissue: heart

Clinkenbeard, K.D.; Sugiyama, T.; Moss, J.; Reed, W.D.; Lane, M.D. Molecular and catalytic properties of cytosolic acetoacetyl coenzyme A thiolase from avian liver (1973), J. Biol. Chem., 248, 2275-2284.
Organisms: Gallus gallus
Natural substrates and products: CoA + acetoacetyl-CoA -> acetyl-CoA + acetyl-CoA
Substrates and products: CoA + acetoacetyl-CoA <=> acetyl-CoA + acetyl-CoA
kcat: 900 s-1 for thiolytic cleavage
Specific activity: 203 µmol/min/mg
Localisation: cytosol
Source tissue: liver
Subunits: tetramer (4 * 41000, SDS-PAGE)
Molecular weight: 41000 Da (4 * 41000, SDS-PAGE); 169000 Da (sedimentation equilibrium)
Temperature optimum: 30 °C (assay at)
Storage: -90°C, 12 months
Purification: cytosolic enzyme

Hartmanis, M.G.N.; Stadtman, T.C. Isolation of a selenium-containing thiolase from Clostridium kluyveri: identification of the selenium moiety as selenomethionine (1982), Proc. Natl. Acad. Sci. USA, 79, 4912-4916.
Organisms: Clostridium kluyveri
Natural substrates and products: CoA + acetoacetyl-CoA -> acetyl-CoA + acetyl-CoA
Substrates and products: CoA + acetoacetyl-CoA <=> acetyl-CoA + acetyl-CoA
Cofactors: enzyme contains selenomethionine
Subunits: tetramer (4 * 38000-40000, SDS-PAGE)
Molecular weight: 155000 Da (gel filtration)
Purification: DEAE-cellulose, ammonium sulfate, gel filtration, DEAE-cellulose, Matrex gel green A

Middleton, B. The kinetic mechanism and properties of the cytoplasmic acetoacetyl-coenzyme A thiolase from rat liver (1974), Biochem. J., 139, 109-121.
Organisms: Rattus norvegicus
Reaction and mechanism: 2 acetyl-CoA = CoA + acetoacetyl-CoA (mechanism)
Natural substrates and products: CoA + acetoacetyl-CoA -> acetyl-CoA + acetyl-CoA
Substrates and products: CoA + acetoacetyl-CoA <=> acetyl-CoA + acetyl-CoA (thiolysis is strongly preferred)
Inhibitors (-): CoA (competitive vs. acetoacetyl-CoA in thiolysis); iodoacetamide (0.005 mM, inactivation half-life: 3 min); Mg2+ (inhibits the rate of acetoacetyl-CoA thiolysis but not the rate of synthesis of acetoacetyl-CoA)
Ki: 0.067 mM for CoA
Specific activity: 37 µmol/min/mg
Localisation: cytosol
Source tissue: liver
Subunits: tetramer (4 * 40000, enzyme A and B, SDS-PAGE)
Molecular weight: 40000 Da (4 * 40000, enzyme A and B, SDS-PAGE); 170000 Da (gel filtration)
Purification: pH 5.5, DEAE-cellulose, calcium phosphate column, celulose phosphate column

Bloxham, D.P.; Chalkley, R.A.; Coghlin, S.J.; Salam, W. Synthesis of chloromethyl ketone derivatives of fatty acids. Their use as specific inhibitors of acetoacetyl-coenzyme A thiolase, cholesterol biosynthesis and fatty acid synthesis (1978), Biochem. J., 175, 999-1011.
Organisms: Sus scrofa
Natural substrates and products: CoA + acetoacetyl-CoA -> acetyl-CoA + acetyl-CoA
Substrates and products: CoA + acetoacetyl-CoA <=> acetyl-CoA + acetyl-CoA
Inhibitors (-): 11-Chloro-10-oxoundecanoic acid (acetyl-CoA or CoA protect); 11-chloro-10-oxoundecanoyl-CoA (acetyl-CoA or CoA protect); 5-chloro-4-oxopentanoyl-CoA (acetyl-CoA or CoA protect); 7-Chloro-6-oxoheptanoic acid (acetyl-CoA or CoA protect); 7-chloro-6-oxoheptanoyl-CoA (acetyl-CoA or CoA protect); 9-Chloro-8-oxononanoic acid (acetyl-CoA or CoA protect); 9-chloro-8-oxononanoyl-CoA (acetyl-CoA or CoA protect); citraconic anhydride; dec-3-ynoic acid (irreversible inhibition)
Ki: 0.0014 mM for 9-chloro-8-oxononanoyl-CoA; 0.002 mM for 7-chloro-6-oxoheptanoyl-CoA; 0.0025 mM for 11-chloro-10-oxoundecanoyl-CoA; 0.015 mM for 5-chloro-4-oxopentanoyl-CoA; 0.028 mM for 11-Chloro-10-oxoundecanoic acid; 0.49 mM for 9-Chloro-8-oxononanoic acid; 10 mM for dec-3-ynoic acid; 11.4 mM for 7-Chloro-6-oxoheptanoic acid
Specific activity: 58.2 µmol/min/mg
Source tissue: heart
Purification: ammonium sulfate, acetone, acid treatment, CM-Sephadex, Sepharose 6B

Huth, W.; Jonas, R.; Wunderlich, I.; Seubert, W. On the mechanism of ketogenesis and its control. Purification, kinetic mechanism and regulation of different forms of mitochondrial acetoacetyl-CoA thiolases from ox liver (1975), Eur. J. Biochem., 59, 475-489.
Organisms: Bos taurus
Protein: 2 forms: A and B
Reaction and mechanism: 2 acetyl-CoA = CoA + acetoacetyl-CoA (mechanism)
Natural substrates and products: CoA + acetoacetyl-CoA -> acetyl-CoA + acetyl-CoA
Substrates and products: CoA + acetoacetyl-CoA <=> acetyl-CoA + acetyl-CoA (rate of synthesis is 0.31 and 0.08 the rate of thiolysis for isoenzyme A and B, respectively)
Inhibitors (-): acetoacetyl-CoA; CoA (both directions)
Ki: 0.0016 mM for acetoacetyl-CoA (isoenzyme A); 0.05 mM for CoA
KM: 0.01 mM for acetoacetyl-CoA (isoenzyme A, thiolysis); 0.025 mM for CoA (isoenzyme A, thiolysis); 0.032 mM for acetoacetyl-CoA (isoenzyme B, thiolysis); 0.08 mM for acetyl-CoA (enzyme B); 0.091 mM for acetyl-CoA (isoenzyme A, synthesis); 0.091 mM for acetyl-CoA (isoenzyme B, synthesis); 0.154 mM for CoA (isoenzyme B, thiolysis)
Source tissue: liver
pH optimum: 8.1-8.4 (isoenzyme A and B, acetoacetyl-CoA synthesis)
Storage: -10°C, less than 0.2 mg/ml protein, 50 mM Tris, pH 7.2, 0.5 mM dithiothreitol, 8 d, 60-70% loss of activity
Purification: isoenzymes A and B, ammonium sulfate, cellulose phosphate column, crystallization

Schwabe, D.; Huth, W. Immunochemical aspects, molecular and kinetic properties of multiple forms of acetyl-CoA acetyltransferase from rat liver mitochondria (1979), Biochim. Biophys. Acta, 575, 112-120.
Organisms: Rattus norvegicus
Protein: 2 forms: A and B
Natural substrates and products: CoA + acetoacetyl-CoA -> acetyl-CoA + acetyl-CoA (liver mitochondrial isoenzyme catalyzes the first step in biosynthesis of ketone bodies)
Substrates and products: CoA + acetoacetyl-CoA <=> acetyl-CoA + acetyl-CoA
KM: 0.03 mM for acetyl-CoA (isoenzyme A, in the presence of 3.5 mM NH4+)
Source tissue: liver
Subunits: tetramer (4 * 40000, enzyme A and B, SDS-PAGE)
Molecular weight: 40000 Da (4 * 40000, enzyme A and B, SDS-PAGE); 151000 Da (gel filtration, isoenzyme A and B)
Purification: 2 forms: A and B

Jonas, R.; Huth, W. Acetyl-CoA acetyltransferase from bovine liver mitochondria. Molecular properties of multiple forms (1978), Biochim. Biophys. Acta, 527, 379-390.
Organisms: Bos taurus
Protein: 3 forms: I, A, B
Natural substrates and products: CoA + acetoacetyl-CoA -> acetyl-CoA + acetyl-CoA
Substrates and products: CoA + acetoacetyl-CoA <=> acetyl-CoA + acetyl-CoA
Source tissue: liver
Subunits: tetramer (4 * 39000, SDS-PAGE)
Molecular weight: 39000 Da (4 * 39000, SDS-PAGE); 147600 Da (isoenzyme B, sedimentation analysis); 150000 Da (isoenzyme A, gel filtration); 152000 Da (isoenzyme B, gel filtration); 154600 Da (isoenzyme A, sedimentation analysis); 155000 Da (isoenzyme I, gel filtration)

Huth, W.; Dierich, C.; von Oeynhausen, V.; Seubert, W. Multiple mitochondrial forms of acetoacetyl-CoA thiolase in rat liver: possible regulatory role in ketogenesis (1974), Biochem. Biophys. Res. Commun., 56, 1069-1077.
Organisms: Rattus norvegicus
Protein: 2 forms: A and B
Natural substrates and products: CoA + acetoacetyl-CoA -> acetyl-CoA + acetyl-CoA
Substrates and products: CoA + acetoacetyl-CoA <=> acetyl-CoA + acetyl-CoA
Inhibitors (-): acetoacetyl-CoA (isoenzyme A: above 0.015 mM, isoenzyme B: above 0.01 mM)
Ki: 0.0014 mM for acetoacetyl-CoA (isoenzyme A)
KM: 0.004 mM for acetoacetyl-CoA (isoenzyme B, thiolysis); 0.006 mM for acetoacetyl-CoA (isoenzyme A, thiolysis); 0.0062 mM for acetyl-CoA (isoenzyme A); 0.022 mM for CoA
Source tissue: liver

Davis, J.T.; Moore, R.N.; Imperiali, B.; Pratt, A.J.; Kobayashi, K.; Masamune, S.; Sinskey, A.J.; Walsh, C.T.; Fukui, T.; Tomita, K. Biosynthetic thiolase from zoogloea ramigera. I. Preliminary characterization and analysis of proton transfer reaction (1987), J. Biol. Chem., 262, 82-89.
Organisms: Zoogloea ramigera
Natural substrates and products: CoA + acetoacetyl-CoA -> acetyl-CoA + acetyl-CoA (involved in generation of acetoacetyl-CoA for poly-beta-hydroxybutyrate synthesis)
Substrates and products: CoA + acetoacetyl-10-bis-demethylpantetheine 11-pivaloate -> acetyl-CoA + acetyl-10-bis-demethylpantetheine 11-pivaloate; CoA + acetoacetyl-CoA <=> acetyl-CoA + acetyl-CoA (most active in thiolysis); CoA + acetoacetyl-S-(11-methoxymethyl)pantetheine -> acetyl-CoA + acetyl-S-(11-methoxymethyl)pantetheine; CoA + acetoacetyl-S-(11-t-butyldimethylsilyl)pantetheine -> acetyl-CoA + acetyl-S-(11-t-butyldimethylsilyl)pantetheine; CoA + acetoacetyl-S-(D-pantetheine) 11-pivalate -> acetyl-CoA + acetyl-S-(D-pantetheine) 11-pivalate; CoA + acetoacetyl-S-(L-pantetheine) 11-pivalate -> acetyl-CoA + acetyl-S-(L-pantetheine) 11-pivalate; CoA + acetoacetyl-S-homopantetheine 12-pivalate -> acetyl-CoA + acetyl-S-homopantetheine 12-pivalate; CoA + acetoacetyl-S-pantetheine -> acetyl-CoA + acetyl-S-pantetheine
Inhibitors (-): iodoacetamide (125fold molar excess, rapid inactivation)
KM: 0.024 mM for acetoacetyl-CoA; 0.073 mM for acetoacetyl-S-(D-pantetheine) 11-pivalate; 0.074 mM for acetoacetyl-S-(11-t-butyldimethylsilyl)pantetheine (cosubstrate CoA); 0.12 mM for acetoacetyl-S-(11-methoxymethyl)pantetheine; 0.21 mM for acetoacetyl-10-bis-demethylpantetheine 11-pivalate; 0.25 mM for acetoacetyl-S-homopantetheine 12-pivalate; 0.46 mM for acetoacetyl-S-pantetheine
kcat: 174 s-1 for acetoacetyl-S-pantetheine; 177 s-1 for acetoacetyl-S-homopantetheine 12-pivalate; 256 s-1 for acetoacetyl-S-(L-pantetheine) 11-pivalate; 266 s-1 for acetoacetyl-10-bis-demethylpantetheine 11-pivaloate; 353 s-1 for acetoacetyl-S-(11-methoxymethyl)pantetheine; 434 s-1 for acetoacetyl-S-(11-t-butyldimethylsilyl)pantetheine; 465 s-1 for acetoacetyl-CoA; 469 s-1 for acetoacetyl-S-(D-pantetheine) 11-pivalate
Specific activity: 0.16 µmol/min/mg (acetoacetyl-CoA synthesis); 412 µmol/min/mg (thiolysis of acetoacetyl-CoA)
Molecular weight: 162000 Da
Stability: urea: 2.5 M, 17 h, 50% loss of activity, 5 M, 45 min, 50% loss of activity, 7 M, 1 min, 50% loss of activity
Purification: ammonium sulfate, DEAE-Sepharose, hydroxyapatite, phosphocellulose, Blue Sepharose

Davis, J.T.; Chen, H.H.; Moore, R.; Nishitani, Y.; Masamune, S.; Sinskey, A.J.; Walsh, C.T. Biosynthetic thiolase from Zoogloea ramigera. II. Inactivation with haloacetyl CoA analogs (1987), J. Biol. Chem., 262, 90-96.
Organisms: Zoogloea ramigera
Natural substrates and products: CoA + acetoacetyl-CoA -> acetyl-CoA + acetyl-CoA
Substrates and products: CoA + acetoacetyl-CoA <=> acetyl-CoA + acetyl-CoA
Inhibitors (-): Bromoacetyl thioester (acetyl-pantetheine 11-pivalate analog); Bromoacetylamide (acetyl-pantetheine 11-pivalate analog); iodoacetamide (reacts with Cys89)

Peoples, O.P.; Masamune, S.; Walsh, S.T.; Sinskey, A.J. Biosynthetic thiolase from Zoogloea ramigera. III. Isolation and characterization of the structural gene (1987), J. Biol. Chem., 262, 97-102.
Organisms: Zoogloea ramigera
Protein: COR1 (P07256)
Natural substrates and products: CoA + acetoacetyl-CoA -> acetyl-CoA + acetyl-CoA
Substrates and products: CoA + acetoacetyl-CoA <=> acetyl-CoA + acetyl-CoA
Subunits: tetramer; tetramer (4 * 40598, deduced from nucleotide sequence)
Molecular weight: 40598 Da (4 * 40598, deduced from nucleotide sequence)

Palmer, M.A.J.; Differding, E.; Gamboni, R.; Williams, S.F.; Peoples, O.P.; Walsh, C.T.; Sinskey, A.J.; Masamune, S. Biosynthetic thiolase from Zoogloea ramigera. Evidence for a mechanism involving Cys-378 as the active site base (1991), J. Biol. Chem., 266, 8369-8375.
Organisms: Zoogloea ramigera
Natural substrates and products: CoA + acetoacetyl-CoA -> acetyl-CoA + acetyl-CoA
Substrates and products: CoA + acetoacetyl-CoA <=> acetyl-CoA + acetyl-CoA
Inhibitors (-): 2,3-pentadienoyl-S-pantetheine 11-pivalate (half-life for inactivation: 1.9 min); 3-Pentenoyl-S-pantetheine 11-pivalate (half-life for inactivation: 0.26 min); Acryl-S-pantetheine 11-pivalate
Ki: 1.25 mM for 3-Pentenoyl-S-pantetheine 11-pivalate; 1.54 mM for 2,3-pentadienoyl-S-pantetheine 11-pivalate
Variants: C378G (mutation eliminates the ability of thiolase to catalyze proton abstraction from C2 of acetyl-CoA)

Wiesenborn, D.P.; Rudolph, F.B.; Papoutsakis, E.T. Thiolase from Clostridium acetobutylicum ATCC 824 and its role in the synthesis of acids and solvents (1988), Appl. Environ. Microbiol., 54, 2717-2722.
Organisms: Clostridium acetobutylicum
Protein: ATCC 824
Reaction and mechanism: 2 acetyl-CoA = CoA + acetoacetyl-CoA (mechanism); 2 acetyl-CoA = CoA + acetoacetyl-CoA (ping-pong mechanism)
Natural substrates and products: CoA + acetoacetyl-CoA -> acetyl-CoA + acetyl-CoA
Substrates and products: CoA + acetoacetyl-CoA <=> acetyl-CoA + acetyl-CoA
Inhibitors (-): ATP (10 mM, 41% inhibition); butyryl-CoA (1 mM, 42% inhibition); CoA (inhibition in condensation direction); Dithionitrobenzoate (low but significant inhibition); iodoacetamide (0.3 mM, 93% inhibition after 30 min)
KM: 0.0048 mM for CoA; 0.032 mM for acetoacetyl-CoA; 0.27 mM for acetyl-CoA
Specific activity: 216 µmol/min/mg
Subunits: tetramer (4 * 44000, SDS-PAGE)
Molecular weight: 44000 Da (4 * 44000, SDS-PAGE)
pH optimum: 5.5-7.9
pH range: 5.5-9 (69% of maximal activity at pH 9.0)
Storage: 4°C, 1 mM dithiothreitol, 10% v/v glycerol, N2 atmosphere, 1 month, less than 10% loss of activity
Purification: ammonium sulfate, DEAE-Sephacel, Blue Sepharose, AX 300 column

Suzuki, F.; Zahler, W.L.; Emerich, D.W. Acetoacetyl-CoA thiolase of Bradyrhizobium japonicum bacteroids: purification and properties (1987), Arch. Biochem. Biophys., 254, 272-281.
Organisms: Bradyrhizobium japonicum
Reaction and mechanism: 2 acetyl-CoA = CoA + acetoacetyl-CoA (ping-pong mechanism)
Natural substrates and products: CoA + acetoacetyl-CoA -> acetyl-CoA + acetyl-CoA
Substrates and products: CoA + acetoacetyl-CoA <=> acetyl-CoA + acetyl-CoA (specific for acetoacetyl-CoA, no activity with ketodecanoyl-CoA, dithiothreitol and 2-mercaptoethanol)
Inhibitors (-): iodoacetamide (0.5 mM, 96% inhibition, acetoacetyl-CoA partly protects); iodoacetate; Mg2+ (60 mM, 45% inhibition of thiolysis, 69% inhibition of synthesis); NADH (inhibition of thiolysis)
KM: 0.019 mM for acetoacetyl-CoA; 0.03 mM for CoA; 0.104 mM for acetyl-CoA
Specific activity: 102.9 µmol/min/mg
Source tissue: bacteroid
Subunits: tetramer (4 * 44000, SDS-PAGE)
Molecular weight: 44000 Da (4 * 44000, SDS-PAGE); 180000 Da (gel filtration); 193000 Da (native PAGE)
pH optimum: 7 (condensation); 7.8 (thiolysis)
Stability: dithiothreitol stabilizes; glycerol stabilizes; unstable in dilute solution, less than 0.5 mg/ml protein
Storage: -20°C, in dilute solution, less than 0.5 mg/ml protein, 24 h, complete loss of activity
Purification: ammonium sulfate, hydroxylapatite, phosphocellulose

Greenspan, M.D.; Yudkovitz, J.B.; Chen, J.S.; Hanf, D.P.; Chang, M.N.; Chiang, P.Y.C.; Chabala, J.C.; Alberts, A.W. The inhibition of cytoplasmic acetoacetyl-CoA thiolase by a triyne carbonate (L-660, 631) (1989), Biochem. Biophys. Res. Commun., 163, 548-553.
Organisms: Rattus norvegicus
Natural substrates and products: CoA + acetoacetyl-CoA -> acetyl-CoA + acetyl-CoA
Substrates and products: CoA + acetoacetyl-CoA <=> acetyl-CoA + acetyl-CoA
Inhibitors (-): 2-Oxo-5-(1-hydroxy-2,4,6-heptatriynyl)-1,3-dioxolone-4-heptanoic acid (natural product isolated from actinomycete culture L-660,631, IC50: 0.00001 mM,)
IC50: 0.00001 mM for 2-Oxo-5-(1-hydroxy-2,4,6-heptatriynyl)-1,3-dioxolone-4-heptanoic acid (natural product isolated from actinomycete culture L-660,631, IC50: 0.00001 mM,)
Localisation: cytosol
Source tissue: liver

Duncombe, G.R.; Frerman, F.E. Molecular and catalytic properties of the acetoacetyl-coenzyme A thiolase of Escherichia coli (1976), Arch. Biochem. Biophys., 176, 159-170.
Organisms: Escherichia coli
Natural substrates and products: CoA + acetoacetyl-CoA -> acetyl-CoA + acetyl-CoA
Substrates and products: CoA + acetoacetyl-CoA <=> acetyl-CoA + acetyl-CoA
Inhibitors (-): acetoacetyl-CoA (substrate inhibition above 0.105 mM); iodoacetamide (2 mM, complete inactivation after approx. 60 min, 0.3 mM acetoacetyl-CoA or 1.6 mM acetyl-CoA protect); N-ethylmaleimide; p-chloromercuribenzoate; Sodium borohydride; sulfhydryl reagents
KM: 0.47 mM for acetyl-CoA (synthesis)
Specific activity: 1078 µmol/min/mg
Subunits: tetramer (4 * 42000, SDS-PAGE)
Molecular weight: 42000 Da (4 * 42000, SDS-PAGE); 156000 Da (sucrose density gradient sedimentation); 166000 Da (gel filtration)
Storage: 0°C, 0.05 M Tris-HCl, pH 7.8, 2 mM dithiothreitol, 1 mM EDTA, 20% glycerol, 6 weeks, 50% loss of activity
Oxidation stability: sensitive to borohydride reduction

O'Connell, M.A.; Orr, G.; Shapiro, L. Purification and characterization of fatty acid beta-oxidation enzymes from Caulobacter crescentus (1990), J. Bacteriol., 172, 997-1004.
Organisms: Caulobacter vibrioides
Natural substrates and products: CoA + acetoacetyl-CoA -> acetyl-CoA + acetyl-CoA
Substrates and products: CoA + acetoacetyl-CoA <=> acetyl-CoA + acetyl-CoA
Specific activity: 40.98 µmol/min/mg
Subunits: x * 45000, SDS-PAGE
Molecular weight: 45000 Da (x * 45000, SDS-PAGE)
Thermal stability: 63 °C (5 min, stable)
Purification: ammonium sulfate, Sephacryl S-200, superose 6, Mono Q

Anderson, V.E.; Bahnson, B.J.; Wlassics, I.D. The reaction of acetyldithio-CoA, a readily enolized anaolg of acetyl-CoA with thiolase from Zoogloea ramigera (1990), J. Biol. Chem., 266, 6255-6261.
Organisms: Zoogloea ramigera
Natural substrates and products: CoA + acetoacetyl-CoA -> acetyl-CoA + acetyl-CoA
Substrates and products: acetoacetyl-S-pantetheine + acetyldithio-CoA <=> acetyl-S-pantetheine + 3-ketobutyryldithio-CoA; acetyl-CoA + acetyldithio-CoA <=> CoA + 3-ketobutyryldithio-CoA; CoA + acetoacetyl-CoA <=> acetyl-CoA + acetyl-CoA
kcat: 2.1 s-1 for acetyl-CoA; 14 s-1 for acetoacetyl-S-pantetheine; 14 s-1 for 3-ketobutyryldithio-CoA; 410 s-1 for acetoacetyl-CoA

Heijden, R.v.d.; Verpoorte, R.; Duine, J.A. Biosynthesis of 3S-hydroxy-3-methylglutaryl-coenzyme A in Catharanthus roseus: Acetoacetyl-CoA thiolase and HMG-CoA synthase show similar chromatographic behavior (1994), Plant Physiol. Biochem., 32, 807-812.
Organisms: Catharanthus roseus
Protein: L. G. Don, herbarium number LEF 920116
Natural substrates and products: CoA + acetoacetyl-CoA -> acetyl-CoA + acetyl-CoA
Substrates and products: CoA + acetoacetyl-CoA <=> acetyl-CoA + acetyl-CoA
Source tissue: stem
Purification: Q-Sepharose, S-Sepharose, Superose 6, partially purifed

Kanayama, N.; Himeda, Y.; Atomi, H.; Ueda, M.; Tanaka, A. Expression of acetoacetyl-CoA thiolase isoenzyme genes of n-alkane-assimilating yeast, Candida tropicalis: isoenzymes in two intracellular compartments are derived from the same genes (1997), J. Biochem., 122, 616-621.
Organisms: Candida tropicalis, Rhizobium sp.
Protein: ATCC 20336 [Candida tropicalis]; cicer, strain CC 1192 [Rhizobium sp.]
Natural substrates and products: CoA + acetoacetyl-CoA -> acetyl-CoA + acetyl-CoA [Candida tropicalis, Rhizobium sp.]
Substrates and products: CoA + acetoacetyl-CoA <=> acetyl-CoA + acetyl-CoA [Candida tropicalis, Rhizobium sp.]
KM: 0.023 mM for acetoacetyl-CoA (recombinant cytosolic thiolase I, thiolysis) [Candida tropicalis]; 0.025 mM for acetoacetyl-CoA (peroxisomal thiolase I, thiolysis) [Candida tropicalis]; 0.03 mM for CoA (peroxisomal thiolase I, thiolysis) [Candida tropicalis]; 0.032 mM for CoA (recombinant peroxisomal thiolase I, thiolysis) [Candida tropicalis]; 0.037 mM for CoA (cytosolic thiolase I, thiolysis) [Candida tropicalis]; 0.042 mM for acetoacetyl-CoA (cytosolic thiolase I, thiolysis) [Candida tropicalis]; 0.05 mM for CoA (recombinant cytosolic thiolase I, thiolysis) [Candida tropicalis]; 0.057 mM for acetoacetyl-CoA (recombinant peroxisomal thiolase I, thiolysis) [Candida tropicalis]; 0.69 mM for acetyl-CoA (recombinant cytosolic thiolase I, thiolysis) [Candida tropicalis]; 0.74 mM for acetyl-CoA (recombinant peroxisomal thiolase I, thiolysis) [Candida tropicalis]; 0.77 mM for acetyl-CoA (cytosolic thiolase I, thiolysis) [Candida tropicalis]; 1.05 mM for acetyl-CoA (peroxisomal thiolase I, thiolysis) [Candida tropicalis]
Specific activity: 59.8 µmol/min/mg [Candida tropicalis]
Localisation: cytosol (cytosolic thiolase I) [Candida tropicalis]; peroxisome (peroxisomal thiolase I) [Candida tropicalis]
Subunits: hexamer (6 * 41000, cytosolic and peroxisomal thiolase I, SDS-PAGE) [Candida tropicalis]
Molecular weight: 41000 Da (6 * 41000, cytosolic and peroxisomal thiolase I, SDS-PAGE) [Candida tropicalis]; 240000 Da (peroxisomal thiolase I, gel filtration) [Candida tropicalis]; 250000 Da (cytosolic thiolase I, gel filtration) [Candida tropicalis]
pH optimum: 8.1 [Rhizobium sp.]; 8.1 (cytosolic and peroxisomal thiolase I, synthesis) [Candida tropicalis]; 8.3 (cytosolic and peroxisomal thiolase I) [Candida tropicalis]
Cloning: expression of cytosolic and peroxisomal thiolase I in Saccharomyces cerevisiae [Candida tropicalis]
Purification: cytosolic thiolase I [Candida tropicalis]